Reaction: D-maltose = D-glucose + Amylose
Mass and charge balanced.

The same reaction in each source database:
- ModelSEED: D-Glucose + Amylose = Maltose
- ModelSEED: Maltose = D-Glucose + Amylose

Names: 1,4-alpha-D-Glucan:1,4-alpha-D-glucan 4-alpha-D-glycosyltransferase; 1,4-alpha-D-glucan:1,4-alpha-D-glucan 4-alpha-D-glycosyltransferase; R05196; glycoside hydrolase family 77 protein; rxn871_p; glycoside hydrolase family 77 protein, located in cytosol; R_R05196N_p; 4-alpha-glucanotransferase
EC numbers: 2.4.1.25 (4-alpha-glucanotransferase)
Source identifiers: ModelSEED rxn15532, ModelSEED rxn32254, ModelSEED rxn34307
MetaNetX MNXR173430
